JAK2: innate immunity interactions
Curated in InnateDB. Organism: Homo sapiens.

Complex of 3 interactors (physical association). anti bait coimmunoprecipitation, epithelial cell, prostate cancer cell line, PMID 25211187
DNAJA3 interacts with JAK2 (physical association). coimmunoprecipitation, epithelial cell, larynx, PMID 11679576; affinity chromatography technology, PMID 11679576
EGFR physically interacts with JAK2 (physical interaction). protein array, PMID 16273093; coimmunoprecipitation, keratinocyte, esophageal epithelium, PMID 15284024; unspecified method, PMID 16273093
IKBKG interacts with JAK2 (physical association). protein array, PMID 20098747
IL4R interacts with JAK2 (physical association). anti bait coimmunoprecipitation, monocyte, PMID 12223527; affinity chromatography technology, PMID 8609418
IL4R physically interacts with JAK2 (physical interaction). coimmunoprecipitation, epithelial cell, colonic adenocarcinoma cell line, PMID 8609418
JAK2 interacts with CXCR4 (physical association). coimmunoprecipitation, T cell, acute lymphoblastic leukemia cell line, PMID 10506573; affinity chromatography technology, PMID 10506573
JAK2 interacts with IL2RG (physical association). affinity chromatography technology, PMID 8041779; coimmunoprecipitation, epithelial cell, embryonic kidney cell line, PMID 24608040
JAK2 interacts with SOCS1 (physical association). pull down, endothelial cell, aorta endothelium, PMID 19287004; two hybrid, PMID 10421843; affinity chromatography technology, PMID 10064597; affinity chromatography technology, PMID 10455112; affinity chromatography technology, PMID 11971965; affinity chromatography technology, PMID 11713228; affinity chromatography technology, PMID 9202126; affinity chromatography technology, PMID 11314018; affinity chromatography technology, PMID 18508766; affinity chromatography technology, PMID 19287004; affinity chromatography technology, PMID 14522994
JAK2 physically interacts with IL2RG (physical interaction). coimmunoprecipitation, acute lymphoblastic leukemia cell line, PMID 8041779
JAK2 physically interacts with STAT1 (physical interaction). coimmunoprecipitation, epithelial cell, lung cancer cell line, PMID 14978237; coimmunoprecipitation, keratinocyte, esophageal epithelium, PMID 15284024
JAK2 physically interacts with STAT3 (physical interaction). coimmunoprecipitation, keratinocyte, esophageal epithelium, PMID 15284024
JAK3 physically interacts with JAK2 (physical interaction). coimmunoprecipitation, myofibroblast cell, lung, PMID 12207328
MAP3K5 interacts with JAK2 (physical association). coimmunoprecipitation, endothelial cell, aorta endothelium, PMID 19287004; affinity chromatography technology, PMID 19287004
PBX1 interacts with JAK2 (physical association; JAK2 dna). chromatin immunoprecipitation assay, epithelial cell, ovary adenocarcinoma cell line, PMID 27590741
PLCG1 interacts with JAK2 (physical association). affinity chromatography technology, PMID 14978237; peptide array, PMID 17474147
PLCG2 physically interacts with JAK2 (physical interaction). coimmunoprecipitation, epithelial cell, lung cancer cell line, PMID 14978237
PTPN6 physically interacts with JAK2 (physical interaction). coimmunoprecipitation, megakaryocytic leukemia cell line, PMID 10772872
Phosphorylation of MAP3K5 by JAK2 (phosphorylation reaction; JAK2 as enzyme, MAP3K5 as enzyme target). protein kinase assay, PMID 19287004
SOCS4 physically interacts with JAK2 (physical interaction). isothermal titration calorimetry, PMID 17997974
TNFRSF1A physically interacts with JAK2 (physical interaction). coimmunoprecipitation, epithelial cell, breast adenocarcinoma cell line, PMID 18606683; pull down, PMID 9510175